S-Carboxymethyl-L-cysteine
KEGG compound C03727
Also called: L-Carbocisteine

Properties:
  Formula: C5H9NO4S
  Exact mass: 179.0252
  Mol weight: 179.20

Reactions:
  3-Chloro-L-alanine + Thioglycolate <=> S-Carboxymethyl-L-cysteine + Cl- (R04003, EC 4.5.1.5)

Comment:
  Same as: D00175

Cross-references:
  CAS: 638-23-3
  PubChem: 6492
  ChEBI: 16163
  PDB-CCD: CCS[PDBj]
  NIKKAJI: J2.289F
